# Probable cation-transporting ATPase 2 (YPK9, YOR291W, UniProt Q12697)

Organism: Saccharomyces cerevisiae S288C
EC: 7.2.2.-
Location: Membrane; Multi-pass membrane protein
General function: Involved in nucleotide binding
Specific function: ATP + H(2)O = ADP + phosphate

## Metabolites
Adenosine triphosphate; phosphate; ADP

## Gene Ontology
Component: cell part; membrane; membrane part; intrinsic to membrane; integral to membrane
Function: ATPase activity, coupled to transmembrane movement of ions; ATPase activity, coupled to transmembrane movement of ions, phosphorylative mechanism; binding; hydrolase activity, acting on acid anhydrides; nucleoside binding; hydrolase activity, acting on acid anhydrides, catalyzing transmembrane movement of substances; catalytic activity; purine nucleoside binding; adenyl nucleotide binding; adenyl ribonucleotide binding; ATP binding; transporter activity; hydrolase activity, acting on acid anhydrides, in phosphorus-containing anhydrides; transmembrane transporter activity; pyrophosphatase activity; nucleoside-triphosphatase activity; ATPase activity; hydrolase activity; substrate-specific transmembrane transporter activity; ion transmembrane transporter activity
Process: nucleotide metabolic process; ion transport; purine nucleotide metabolic process; purine nucleotide biosynthetic process; cation transport; metabolic process; purine nucleoside triphosphate biosynthetic process; purine ribonucleoside triphosphate biosynthetic process; ATP biosynthetic process; nitrogen compound metabolic process; establishment of localization; cellular nitrogen compound metabolic process; transport; nucleobase, nucleoside, nucleotide and nucleic acid metabolic process; nucleobase, nucleoside and nucleotide metabolic process; nucleoside phosphate metabolic process

## References
PMID 9169874, PMID 17330950, PMID 18407956